Relations of Homo sapiens PDE11A in PhosphoSitePlus, through Pathway Commons

PDE11A has its phosphorylation controlled by PRKACA [PMID 18312413, 24719451].